SynGO synapse annotation of Bin1
Organism: Rattus norvegicus
Type: Gene Ontology causal activity model
Rationale: Fig. 3: Electron micrographs showing the ultrastructural localization of Amph2 in the rat cerebellum. The large mossy fiber terminals in the granule cell layer were found to be heavily stained with Amph2 reaction product (F), as were climbing fiber terminals in the molecular/ Purkinje cell layer (G). Within these structures, Amph2 staining was heavily concentrated on the outer layer of synaptic vesicles.. Experimental description: "Subcellular distribution of Amph2 in rat brain.". p. 2008 (figure legend)
Gene products: Bin1

Annotated activities:
1. activity of Bin1 [electron microscopy, immunodetection assay: PMID 9348539]
   occurs in: extrinsic component of synaptic vesicle membrane (part of glutamatergic synapse (part of cerebellum)) [PMID 9348539]